Curated chemical-gene interactions, Comparative Toxicogenomics Database
Organism: Hypostomus commersoni

The compound results in increased activity of protein:
- CAT (PMID 20650310)

Compound: Methylmercury Compounds (MeSH D008767)
